Organism: Shewanella pealeana ATCC 700345
Source: RegPrecise 3
Regulator type: RNA regulatory element
Size: 1 genes in 1 operons
Method: comparative genomics reconstruction; positions are relative to the first gene's start codon

Regulated operons:
- ribB. Element: TAACTAGGGTCAGCA... at -306 (score 46.6). Genes: ribB (Spea_0131): 3,4-dihydroxy-2-butanone 4-phosphate synthase.

Regulon: FMN regulon
Biological process: Riboflavin biosynthesis
Effector: Flavin mononucleotide
Regulator family: RF00050
Regulog: FMN - Shewanellaceae
